Organism: Homo sapiens

Regulation collected from pathway and interaction resources:
ATR (Serine/threonine-protein kinase ATR) activates [this gene product] [ACSN, Sparser, Wang; PMID 11877377, 12535671, 12972610, 14988723, 15136767, 15459660, 15798197, 16697054, 17102137, 17116885, 17296725, 17384638, 17582221, 18550849, 18677104, 18931676, 19282663, 19622404, 19686080, 19772495, 19793801, 19847258, 20832754, 21948210, 22266823, 22615860, 22657828, 23253856, 23444773, 24089143, 24095737, 8020957, 19327579]
CHEK1 (Serine/threonine-protein kinase Chk1) activates [this gene product] [ACSN, Wang; PMID 15459660, 15798197, 17102137, 17116885, 17296725, 17384638, 17582221, 18677104, 18931676, 19686080, 19793801]
CDK1 (Cyclin-dependent kinase 1) activates [this gene product] [HPRD, PhosphoSite, SIGNOR, SPIKE, iPTMnet, phosphoELM; PMID 15367677, 18212739]
FANCB (Fanconi anemia group B protein) activates [this gene product] [HINT, Wang; PMID 17396147, 33686268]
FAAP100 (Fanconi anemia core complex-associated protein 100) activates [this gene product] [HINT, Wang; PMID 33686268]
Signalling regulators without a cited paper, each activates [this gene product]: FAAP24, FANCD2, FANCI, FANCL, FANCM, TNF [Wang]
hsa-miR-23a-3p targets the mRNA of [this gene product] [miRTarBase; PMID 21750350]
Small molecules without a cited paper, each acts on [this gene product]: 24826799 [CancerDrugsDB]
Phosphorylation at Ser387 by CDK1 [HPRD, KEA, PhosphoSite, SIGNOR, phosphoELM; PMID 15367677]
Binding partners, no direction known: BRCA2 [HINT, HPRD, Lit-BM-17, SPIKE; PMID 12915460, 16621732, 18212739, 20450923]; CYP19A1 [HPRD, SPIKE; PMID 11756225, 16189514]; CYP2E1 [HINT, Lit-BM-17; PMID 11756225, 14499622]; ERCC1 [Lit-BM-17, SPIKE; PMID 20518486]; ERCC4 [SPIKE; PMID 20518486]; FANCA [BioGRID, Cui2007, HINT, HPRD, IntAct, Lit-BM-17, MPPI, SPIKE, Wang; PMID 11050007, 11161829, 11181053, 11739169, 14697762, 15192709, 19109555, 10373536, 10468606, 10567393, 10627486, 10652215, 10961856, 11063725, 11157805, 12649160, 15138265, 16621732, 17289582, 17396147, 33686268, 33961781, 37398436, 16189514, 32814053, 11167740, 11297559, 11438206, 12210728, 12239156, 12444097, 12692539, 12724401, 12973351, 15082718, 15299017, 15367677, 16720839, 17671210, 18212739, 18550849, 20347428, 20347429, 20450923, 21975120, 22343915, 22705371, 24910428, 25132264]; FANCC [Cui2007, HINT, HPRD, SPIKE, Wang; PMID 10373536, 10627486, 16189514]; FANCE [Cui2007, HINT, HPRD, Lit-BM-17, MPPI, SPIKE, Wang; PMID 11157805, 12093742, 12239156, 15262960, 24451376, 17145710]; [this gene product] [HINT, Lit-BM-17, MPPI; PMID 10652215, 11157805, 15138265, 19102630]; GABPB1 [HPRD, SPIKE; PMID 16189514, 16713569]; HES1 [HPRD, Lit-BM-17, SPIKE, Wang; PMID 18550849]; KRT19 [HPRD, SPIKE; PMID 16189514]; SAMD3 [HPRD, SPIKE; PMID 16189514]; USHBP1 [HINT, HPRD, SPIKE; PMID 26871637, 16189514, 16713569]; XRCC3 [HPRD, Lit-BM-17, SPIKE; PMID 16621732, 18212739, 20450923]; ZBED1 [HPRD, SPIKE; PMID 16189514, 16713569]

Intercellular roles and location: intracellular

Target: FANCG
Identifier: O15287
Protein name: Fanconi anemia group G protein